A7E1W8
Organism: Mus musculus

Receptors in cell-cell communication lists:
- A2APM2: listed by OmniPath ligrecextra; PMID 34328657